Pathway: methylglyoxal degradation
Organism: Trichodesmium erythraeum (strain IMS101)

Class: Secondary metabolite metabolism

Sub-pathway: (R)-lactate from methylglyoxal
Step 2 of 2: Hydroxyacylglutathione hydrolase, gene gloB (Tery_3786), UniProt Q10Y41, EC 3.1.2.6
  an S-(2-hydroxyacyl)glutathione + H2O = a 2-hydroxy carboxylate + glutathione + H(+) [RHEA:21864]
  Cofactors: Zn(2+)
  Function: Thiolesterase that catalyzes the hydrolysis of S-D-lactoyl-glutathione to form glutathione and D-lactic acid.
  Evidence for the pathway: by sequence model
